cyanidin dimalonylglucoside biosynthesis

Organisms with evidence: Chrysanthemum x morifolium, Dahlia pinnata, Pericallis cruenta
Source: MetaCyc

Reaction steps:
1. cyanidin-3-O-β-D-glucoside + malonyl-CoA => cyanidin 3-O-(6"-O-malonyl)-β-glucoside + coenzyme A (EC 2.3.1.171; RXN-15335)
   enzyme: cyanidin 3-O-glucoside 6"-O-malonyltransferase [Chrysanthemum x morifolium], encoded by 3MaT1 (Q6WB13), 3MaT2 (Q6WB12)
   enzyme: cyanidin 3-O-glucoside 6"-O-malonyltransferase [Dahlia pinnata], encoded by 3MaT (Q8GSN8)
   enzyme: cyanidin 3-O-glucoside 6"-O-malonyltransferase [Pericallis cruenta], encoded by 3MaT (Q84LA6); inhibited by copper chloride, mercuric chloride, N-ethylmaleimide
2. cyanidin 3-O-(6"-O-malonyl)-β-glucoside + malonyl-CoA => cyanidin 3-O-(3'',6''-O-dimalonyl-β-glucopyranoside) + coenzyme A (EC 2.3.1.-; RXN-15336)
   enzyme: cyanidin 3-O-glucoside 3",6"-O-dimalonyltransferase [Chrysanthemum x morifolium], encoded by 3MaT2 (Q6WB12)

Genes (3): 3MaT1, 3MaT2, 3MaT

Identifier: PWY-7452
Pathway class: Anthocyanin Biosynthesis
Expected taxonomic range: Asteraceae
Expected taxonomic range: Asteraceae
